ketoreductase
KEGG ortholog K15967
Symbol: mtmW

[Reactions catalysed]
- Mithramycin DK <=> Mithramycin (R09354)

[Pathways]
- Biosynthesis of type II polyketide products (map01057)
- Metabolic pathways (map01100)
- Biosynthesis of secondary metabolites (map01110)

[Modules]
- Mithramycin biosynthesis, 4-demethylpremithramycinone => mithramycin (M00782)

[Functional classification]
- KEGG Orthology (KO) > Brite Hierarchies > Protein families: metabolism > Polyketide biosynthesis proteins
- Polyketide biosynthesis proteins > Polyketide tailoring proteins > Others

[References]
- Albertini V et al. Novel GC-rich DNA-binding compound produced by a genetically engineered mutant of the mithramycin producer Streptomyces argillaceus exhibits improved transcriptional repressor activity: implications for cancer therapy. Nucleic Acids Res 34:1721-34 (2006) doi:10.1093/nar/gkl063
- Remsing LL et al. Mithramycin SK, a novel antitumor drug with improved therapeutic index, mithramycin SA, and demycarosyl-mithramycin SK: three new products generated in the mithramycin producer Streptomyces argillaceus through combinatorial biosynthesis. J Am Chem Soc 125:5745-53 (2003) doi:10.1021/ja034162h
